Ortholog: multidrug resistance protein EbrA
KEGG ortholog K11814
Symbol: ebrA

## Genes in model organisms
Bacillus subtilis subsp. subtilis 168: ebrA
